A human disease entry

Genes
COL12A1 (collagen type XII alpha 1 chain)

This disease is Ehlers-Danlos syndrome myopathic type.
KEGG disease H02247
Also called: Bethlem myopathy 2
Category: Congenital malformation

Ehlers-Danlos syndrome myopathic type (EDSMYP), also known as Bethlem myopathy 2 (BTHLM2), shows clinical features of both a myopathy as well as of a disorder of connective tissue. Although the symptoms are similar to that of the collagen VI-related myopathy, patients don't have mutations in collagen VI. It has been reported that mutations in collagen XII (COL12A1) cause this disease.

Parent group
Ehlers-Danlos syndrome
Bethlem myopathy
Collagen VI myopathy
Congenital muscular dystrophies (CMD/MDC)

Classification
Human diseases in ICD-11 classification > 20 Developmental anomalies > Multiple developmental anomalies or syndromes > LD28  Syndromes with connective tissue involvement as a major feature

Cross-references
ICD-11: LD28.1Y
OMIM: 616471

References
Brady AF et al. The Ehlers-Danlos syndromes, rare types. Am J Med Genet C Semin Med Genet 175:70-115 (2017) doi:10.1002/ajmg.c.31550
Zou Y et al. Recessive and dominant mutations in COL12A1 cause a novel EDS/myopathy overlap syndrome in humans and mice. Hum Mol Genet 23:2339-52 (2014) PMID:24334604 [COL12A1]
Hicks D et al. Mutations in the collagen XII gene define a new form of extracellular matrix-related myopathy. Hum Mol Genet 23:2353-63 (2014) PMID:24334769 [COL12A1]
